Organism: Gallus gallus
Source: iPTMnet
Note: the organism is that of the substrates

Substrates (phosphorylation sites) (1):
- CDK1 (cyclin dependent kinase 1): Y15 (UniProt); PMID 1846803

Enzyme: WEE2
